N-acetylneuraminate and N-acetylmannosamine degradation

Organism: Mus musculus
Source: MouseCyc (gene list; steps from MetaCyc)

Reactions in order:
1. N-acetyl-β-neuraminate <=> aceneuramate (RXN0-7389)
2. aceneuramate => N-acetyl-D-mannosamine + pyruvate (EC 4.1.3.3; RXN0-7390)
3. N-acetyl-D-mannosamine + ATP => H+ + N-acetyl-D-mannosamine 6-phosphate + ADP (EC 2.7.1.60; NANK-RXN)
4. N-acetyl-D-mannosamine 6-phosphate <=> N-acetyl-D-glucosamine 6-phosphate (EC 5.1.3.9; NANE-RXN)

Genes (3): Npl, Hoga1, Gne

Identifier: PWY0-1324
Synonyms: N-acetylneuraminate and N-acetylmannosamine degradation
Pathway class: N-Acetylneuraminate and N-Acetylmannosamine Degradation
Part of: superpathway of N-acetylglucosamine, N-acetylmannosamine and N-acetylneuraminate degradation; superpathway of N-acetylneuraminate degradation
Linked pathways: N-acetyl-D-glucosamine 6-phosphate -> N-acetylglucosamine degradation I
Expected taxonomic range: Bacteria
